Thiamine diphosphate biosynthesis in Paracidovorax citrulli (strain AAC00-1) (Acidovorax citrulli)

Class: Cofactor biosynthesis

Member: Phosphomethylpyrimidine synthase, gene thiC (Aave_0829), UniProt A1TKD9, EC 4.1.99.17
  5-amino-1-(5-phospho-beta-D-ribosyl)imidazole + S-adenosyl-L-methionine = 4-amino-2-methyl-5-(phosphooxymethyl)pyrimidine + CO + 5'-deoxyadenosine + formate + L-methionine + 3 H(+) [RHEA:24840]
  Cofactors: [4Fe-4S] cluster
  Function: Catalyzes the synthesis of the hydroxymethylpyrimidine phosphate (HMP-P) moiety of thiamine from aminoimidazole ribotide (AIR) in a radical S-adenosyl-L-methionine (SAM)-dependent reaction.
  Evidence for the pathway: by sequence model
Member: Thiazole synthase, gene thiG (Aave_3070), UniProt A1TRP8, EC 2.8.1.10
  [ThiS sulfur-carrier protein]-C-terminal-Gly-aminoethanethioate + 2-iminoacetate + 1-deoxy-D-xylulose 5-phosphate = [ThiS sulfur-carrier protein]-C-terminal Gly-Gly + 2-[(2R,5Z)-2-carboxy-4-methylthiazol-5(2H)-ylidene]ethyl phosphate + 2 H2O + H(+) [RHEA:26297]
  Location: Cytoplasm
  Function: Catalyzes the rearrangement of 1-deoxy-D-xylulose 5-phosphate (DXP) to produce the thiazole phosphate moiety of thiamine. Sulfur is provided by the thiocarboxylate moiety of the carrier protein ThiS. In vitro, sulfur can be provided by H(2)S.
  Evidence for the pathway: by sequence model
